app, approximated (Drosophila melanogaster)

Lipid-related gene in the LIPID MAPS Proteome Database (LMP009082). Gene ID 39399. UniProt B7Z0A6, Q9VTV6, A2VEY9.

Synonyms: CG17144; CG42318; CG5620; CR32097; Dmel\CG42318
Map Location: 69A3-69A4
Catalytic Activity: Palmitoyl-CoA + [protein]-L-cysteine = [protein]-S-palmitoyl-L-cysteine + CoA. {ECO:0000256 RuleBase:RU079119}.
Similarity: Belongs to the DHHC palmitoyltransferase family. {ECO:0000256 RuleBase:RU079119}.
Similarity: Contains 1 DHHC-type zinc finger. {ECO:0000256 RuleBase:RU079119}.
Similarity: Contains DHHC-type zinc finger. {ECO:0000256 SAAS:SAAS00117289}.
KEGG pathways: Hippo signaling pathway - fly
GO function: protein-cysteine S-palmitoyltransferase activity (ISS); zinc ion binding (IEA)
GO process: establishment of body hair or bristle planar orientation (IMP); establishment of imaginal disc-derived wing hair orientation (IMP); protein palmitoylation (ISS)
GO component: apical cortex (IDA); endoplasmic reticulum (IDA); integral component of membrane (IEA)
Domains: Zinc finger, DHHC-type, palmitoyltransferase